WBP11 mutation
KEGG variant 51729v1, Homo sapiens
Type: Loss of function
Gene: WBP11  WW domain-binding protein 11

Variations:
  mutations; OmimVar: 618083

Networks:
  Spliceosome (nt06547)

Diseases:
  VACTERL/VATER association (H01195)

References:
  Martin EMMA et al. Heterozygous loss of WBP11 function causes multiple congenital defects in humans and mice. Hum Mol Genet 29:3662-3678 (2020) doi:10.1093/hmg/ddaa258
